AEROBIC_RESPIRATION_--_ELECTRON_DONOR_III
Arabidopsis thaliana, PlantGSEA

aerobic respiration -- electron donor III

Collection: other

Genes (48):
AOX1A, AOX1B, AOX1C, AOX1D, AOX2, AT1G16700, AT1G49140, AT1G79010, AT2G02050, AT2G20360, AT2G27730, AT2G31490, AT2G33220, AT2G42310, AT2G47690, AT3G03100, AT3G08610, AT3G12260, AT3G57785, AT4G02580, AT4G16450, AT4G20150, AT5G11770, AT5G52840, ATMG00070,
ATMG00285, ATMG01320, CI51, EMB1467, FRO1, GAMMA CA2, GAMMA CA3, GAMMA CAL1, GAMMA CAL2, nad7, ndhI, ndhJ, SDH1-1, SDH1-2, SDH2-1, SDH2-2, SDH2-3, SDH3-2, SDH4, SDH5, SDH6, SDH7, SDH8
